Causal activity model. Organism: Xenopus laevis.

1. activity of cdc42ep3.L [loss-of-function mutant phenotype: PMID 31133876]
   is causally upstream of or within somite development [loss-of-function mutant phenotype: PMID 31133876]

Gene products: cdc42ep3.L

Model: enabled by cdc42ep3.L Xenopus